Compound: Terpineol-4
KEGG compound C17073
Also called: Terpinen-4-ol

## Properties
Formula: C10H18O
Exact mass: 154.1358
Mol weight: 154.25

## Classification
Lipids > PR  Prenol lipids > PR01 Isoprenoids > PR0102 C10 isoprenoids (monoterpenes) > PR010209 Menthane monoterpenoids

## Cross-references
CAS: 562-74-3
PubChem: 96023551
ChEBI: 78884
KNApSAcK: C00029544
NIKKAJI: J6.503J
